MNXR134955: 3-Oxooctodecanoyl-ACP:malonyl-[acyl-carrier-protein] C-acyltransferase (decarboxylating)

Reaction: 3-Oxooctodecanoyl-ACP + CO2 + ACP = palmitoyl-[acyl-carrier protein] + Malonyl-acyl-carrierprotein-
Not balanced or not checked.
Compounds:
- 3-Oxooctodecanoyl-ACP (MNXM10116; seedM:cpd11570)
- CO2 (MNXM13; chebi:16526), CO2, charge 0, SMILES O=C=O
- ACP (MNXM740696; seedM:cpd11493)
- palmitoyl-[acyl-carrier protein] (MNXM728536; chebi:5697), C16H31OS*, charge 0, SMILES [*]SC(=O)CCCCCCCCCCCCCCC
- Malonyl-acyl-carrierprotein- (MNXM731940; seedM:cpd11492)
EC numbers: 2.3.1.0

The same reaction in each source database:
- ModelSEED rxn05460 (3-Oxooctodecanoyl-ACP:malonyl-[acyl-carrier-protein] C-acyltransferase (decarboxylating)): hexadecanoyl-acp + Malonyl-acyl-carrierprotein- = CO2 + ACP + 3-Oxooctodecanoyl-ACP
